MNXR163028: reaction in the MetaNetX namespace

Reaction: (S)-3-Hydroxyhexadecanoyl-CoA (MNXM1093505) = Trans hexadecenoyl-coa (MNXM1094287) + H2O (WATER)
Not balanced or not checked.

The same reaction in each source database:
- BiGG TRE6PP2: (S)-3-Hydroxyhexadecanoyl-CoA = H2O H2O + Trans hexadecenoyl-coa
